srebf1, sterol regulatory element binding transcription factor 1 (Danio rerio)

Lipid-related gene in the LIPID MAPS Proteome Database (LMP012250). Gene ID 793274. UniProt A6XLD8.

KEGG pathways: Insulin signaling pathway
Domains: Myc-type, basic helix-loop-helix (bHLH) domain